GLUT3-mediated cigarette smoke-induced epithelial-mesenchymal transition in chronic obstructive pulmonary disease through the NF-kB/ZEB1 pathway
GLUT3-mediated cigarette smoke-induced epithelial-mesenchymal transition in chronic obstructive pulmonary disease through the NF-kB/ZEB1 pathway. Yu Ding, et al. Respir Res. 2024;25:158. PMC11005242, F7

Schematic representation of plausible mechanism shows the potential role of GLUT3 in COPD. GLUT3 is positively regulated in bronchial epithelial cells and GLUT3-mediated cigarette smoke induced epithelial-mesenchymal transition by up-regulating the NF-κB/ZEB1 pathway, inducing airway epithelial cells to lose their epithelial characteristics with the loss of polarity and junctional proteins. Airway epithelial cells acquire mesenchymal features such as a spindle shape and to the ability to migrate and secrete matrix proteins. Finally, the extracellular matrix deposition causes airway remodelling, ultimately leading to COPD

Text mining of the figure suggests these Homo sapiens genes: ZEB1, CDH1, COPD
